Pathway figure: Phytochemicals as inhibitors of tumor necrosis factor alpha and neuroinflammatory responses in neurodegenerative diseases
Paper: Phytochemicals as inhibitors of tumor necrosis factor alpha and neuroinflammatory responses in neurodegenerative diseases. Fatemeh Zahedipour, et al. Neural Regen Res. 2022 Aug;17(8):1675-1684. PMC8820712, F1
Text mining of the figure suggests these Mus musculus genes: Ad, Pd, Fadd

Caption: The role of the TNF-α pathway in neuroinflammation and neurodegeneration in vivo and in vitro.AD: Alzheimer’s disease; ALS: amyotrophic lateral sclerosis; Aβ: amyloid-β peptide; ERK: extracellular signal-regulated kinase; FADD: fas-associated death domain protein; IKK: IκB kinase; JNK: c-Jun N-terminal kinases; JNKK1: c-Jun N-terminal kinase kinase 1; MEK: mitogen-activated protein kinase kinase; MEKK1: mitogen-activated protein kinase kinase kinase 1; MS: multiple sclerosis; PI3K: phosphoinositide 3-kinase; PKB: protein kinase B; TNFα: tumor necrosis factor alpha; TNFR: tumor necrosis factor alpha receptor.
